MYF5 (myogenic factor 5)
Homo sapiens, CollecTRI2

Regulator class: DNA-binding transcription factor
Content: signed links from curated resources and from text mining of abstracts (ExTRI2); counts in brackets are statements of an increase or a decrease

Activated targets (35):
- RUNX1 (RUNX family transcription factor 1): ExTRI2, GEREDB (2 up, 0 down); PMID 16275751
- VGLL3 (vestigial like family member 3): ExTRI2, GEREDB (2 up, 0 down); PMID 19118645
- CAT (catalase): ExTRI2; PMID 8382796
- VGLL2 (vestigial like family member 2): NTNU Curated; PMID 19118645
- NEU1 (neuraminidase 1): TFactS; PMID 14597183
- MYOD1 (myogenic differentiation 1): ExTRI2, GEREDB, NTNU Curated (10 up, 5 down); PMID 10101129, 14724123, 15367664, 12500905, 20978076, 9094721, 23637613, 7720554 and 9 more
- PDGFA (platelet derived growth factor subunit A): ExTRI2, GEREDB; PMID 11060232
- CCND1 (cyclin D1): ExTRI2; PMID 26819411
- CDH15 (cadherin 15): GEREDB; PMID 16275751
- RRAD (RRAD, Ras related glycolysis inhibitor and calcium channel regulator): ExTRI2; PMID 16221735
- CKM (creatine kinase, M-type): ExTRI2, TFactS, GEREDB (2 up, 0 down); PMID 8816499, 1847137
- SLK (STE20 like kinase): ExTRI2; PMID 15052621
- CIDEA (cell death inducing DFFA like effector a): ExTRI2; PMID 23740968
- MYCL (MYCL proto-oncogene, bHLH transcription factor): ExTRI2, GEREDB (2 up, 0 down); PMID 16275751
- MYOG (myogenin): ExTRI2, GEREDB, Pavlidis2021 (21 up, 2 down); PMID 11784084, 1315706, 14724123, 1341049, 10548518, 8816499, 8391506, 1337140 and 7 more
- TP73 (tumor protein p73): ExTRI2; PMID 16007124
- IGFBP5 (insulin like growth factor binding protein 5): ExTRI2, GEREDB (2 up, 0 down); PMID 16275751
- SP7 (Sp7 transcription factor): ExTRI2, GEREDB (2 up, 0 down); PMID 18372333
- PPARGC1A (PPARG coactivator 1 alpha): ExTRI2 (3 up, 0 down); PMID 27302464, 23740968
- DYRK1B (dual specificity tyrosine phosphorylation regulated kinase 1B): ExTRI2; PMID 12902328
- TNNT3 (troponin T3, fast skeletal type): ExTRI2; PMID 8408233
- DES (desmin): ExTRI2, SIGNOR, Pavlidis2021 (5 up, 0 down); PMID 8382796, 8062833
- FGF4 (fibroblast growth factor 4): ExTRI2 (4 up, 0 down); PMID 10985858, 8565825, 15183731, 15942670
- MCAM (melanoma cell adhesion molecule): ExTRI2; PMID 22634225
- XIRP1 (xin actin binding repeat containing 1): ExTRI2; PMID 17855775
- LHX8 (LIM homeobox 8): ExTRI2; PMID 28324027
- FGF6 (fibroblast growth factor 6): ExTRI2; PMID 8565825
- SPP1 (secreted phosphoprotein 1): ExTRI2; PMID 16275751
- CHRNB1 (cholinergic receptor nicotinic beta 1 subunit): ExTRI2; PMID 16275751
- SIX1 (SIX homeobox 1): ExTRI2; PMID 16275751
- UCP1 (uncoupling protein 1): ExTRI2 (2 up, 0 down); PMID 28324027, 23740968
- ITGA7 (integrin subunit alpha 7): ExTRI2; PMID 8798472
- ZIC1 (Zic family zinc finger 1): ExTRI2; PMID 28324027
- NCAM1 (neural cell adhesion molecule 1): ExTRI2; PMID 8408233
- MYF6 (myogenic factor 6): ExTRI2, TFactS; PMID 7852366, 15386014

Repressed targets (7):
- TNC (tenascin C): ExTRI2; PMID 34557486
- DIO2 (iodothyronine deiodinase 2): ExTRI2; PMID 27967605
- SCX (scleraxis bHLH transcription factor): ExTRI2; PMID 34557486
- VANGL2 (VANGL planar cell polarity protein 2): ExTRI2; PMID 22084027
- PRDM16 (PR/SET domain 16): ExTRI2 (1 up, 1 down); PMID 28535373, 27802075, 23740968
- HES1 (hes family bHLH transcription factor 1): ExTRI2; PMID 19609448
- FXR1 (FMR1 autosomal homolog 1): ExTRI2; PMID 30770808

Targets with no sign in the literature, given a positive sign by the database's default rules (14):
- CDH13 (cadherin 13): ExTRI2; PMID 33798449
- FOXE1 (forkhead box E1): ExTRI2, NTNU Curated; PMID 19192046
- ATP2A2 (ATPase sarcoplasmic/endoplasmic reticulum Ca2+ transporting 2): ExTRI2; PMID 27967605
- ROBO2 (roundabout guidance receptor 2): ExTRI2; PMID 21653616
- HES6 (hes family bHLH transcription factor 6): ExTRI2; PMID 21501606
- PTPRQ (protein tyrosine phosphatase receptor type Q): ExTRI2; PMID 26041816
- MYH6 (myosin heavy chain 6): ExTRI2; PMID 11551968
- MYL4 (myosin light chain 4): NTNU Curated; PMID 2311584
- CAPN2 (calpain 2): ExTRI2; PMID 12559913
- MLC1 (modulator of VRAC current 1): ExTRI2; PMID 2311584
- BMPR2 (bone morphogenetic protein receptor type 2): ExTRI2; PMID 27162618
- LGALS1 (galectin 1): ExTRI2; PMID 19712265
- ABCB6 (ATP binding cassette subfamily B member 6 (LAN blood group)): ExTRI2; PMID 8798647
- NKX2-1 (NK2 homeobox 1): ExTRI2; PMID 15580568
